EC 1.1.1.151, 21-hydroxysteroid dehydrogenase (NADP+) (SABIO-RK enzyme)
Other names: 21-hydroxysteroid:NADP+ 21-oxidoreductase; 21-hydroxy steroid dehydrogenase; 21-hydroxy steroid (nicotinamide adenine dinucleotide phosphate) dehydrogenase; 21-hydroxy steroid dehydrogenase (nicotinamide adenine dinucleotide phosphate); NADP+-21-hydroxysteroid dehydrogenase; 21-hydroxysteroid dehydrogenase (NADP+)
Class: Oxidoreductases > Acting on the CH-OH group of donors > With NAD(+) or NADP(+) as acceptor

Reactions measured:
- H+ + NADPH + Pregnan-21-al <-> NADP+ + Pregnan-21-ol
- H+ + NADPH + 21-Dehydrocortisone <-> NADP+ + Cortisone
- H+ + NADPH + 21-Dehydrocortisol <-> NADP+ + Cortisol
- H+ + NADPH + 21-Dehydro-11-deoxycortisol <-> NADP+ + 11-Deoxycortisol
- H+ + NADPH + 21-Dehydro-delta1-cortisol <-> NADP+ + delta1-Cortisol
- H+ + NADPH + 21-Dehydro-11-deoxycorticosterone <-> NADP+ + 11-Deoxycorticosterone
- H+ + NADPH + 21-Dehydrocorticosterone <-> NADP+ + Corticosterone